MNXR169150: reaction in the MetaNetX namespace

Reaction: N-acetylneuraminate + ganglioside GD1b(d18:1(4E)/18:0) = ganglioside GT1b (d18:1(4E)/18:0) + H2O
Mass and charge balanced.
Compounds:
- N-acetylneuraminate (MNXM1106046; chebi:35418), C11H18NO9, charge -1, SMILES CC(=O)N[C@H]1[C@H]([C@H](O)[C@H](O)CO)OC(O)(C(=O)[O-])C[C@@H]1O
- ganglioside GD1b(d18:1(4E)/18:0) (MNXM162659; chebi:88231), C84H146N4O39, charge -2, SMILES CCCCCCCCCCCCC/C=C/[C@@H](O)[C@H](CO[C@@H]1O[C@H](CO)[C@@H](O[C@@H]2O[C@H](CO)[C@H](O[C@@H]3O[C@H](CO)[C@H](O)[C@H](O[C@@H]4O[C@H](CO)[C@H](O)[C@H](O)[C@H]4O)[C@H]3NC(C)=O)[C@H](O[C@]3(C(=O)[O-])C[C@H](O)[C@@H](NC(C)=O)[C@H]([C@H](O)[C@@H](CO)O[C@]4(C(=O)[O-])C[C@H](O)[C@@H](NC(C)=O)[C@H]([C@H](O)[C@H](O)CO)O4)O3)[C@H]2O)[C@H](O)[C@H]1O)NC(=O)CCCCCCCCCCCCCCCCC
- ganglioside GT1b (d18:1(4E)/18:0) (MNXM25136; chebi:88229), C95H162N5O47, charge -3, SMILES CCCCCCCCCCCCC/C=C/[C@@H](O)[C@H](CO[C@@H]1O[C@H](CO)[C@@H](O[C@@H]2O[C@H](CO)[C@H](O[C@@H]3O[C@H](CO)[C@H](O)[C@H](O[C@@H]4O[C@H](CO)[C@H](O)[C@H](O[C@]5(C(=O)[O-])C[C@H](O)[C@@H](NC(C)=O)[C@H]([C@H](O)[C@H](O)CO)O5)[C@H]4O)[C@H]3NC(C)=O)[C@H](O[C@]3(C(=O)[O-])C[C@H](O)[C@@H](NC(C)=O)[C@H]([C@H](O)[C@@H](CO)O[C@]4(C(=O)[O-])C[C@H](O)[C@@H](NC(C)=O)[C@H]([C@H](O)[C@H](O)CO)O4)O3)[C@H]2O)[C@H](O)[C@H]1O)NC(=O)CCCCCCCCCCCCCCCCC
- H2O (WATER; mnx:WATER), H2O, charge 0, SMILES [H]O[H]

The same reaction in each source database:
- Rhea 48148: ganglioside GT1b (d18:1(4E)/18:0) + H2O = ganglioside GD1b(d18:1(4E)/18:0) + N-acetylneuraminate
